Increased, valve movement leads to Increase, predation
Key event relationship 1227, AOP-Wiki
Upstream event: Increased, valve movement
Downstream event: Increase, predation

Part of:
- 5-hydroxytryptamine transporter (5-HTT; SERT) inhibition leading to population decline (AOP 97)